Pathway figure: Regulatory model for the flow pathway of central carbon metabolism and a proposed scheme for lipid biosynthesis in T
Paper: Mechanism and enhancement of lipid accumulation in filamentous oleaginous microalgae Tribonema minus under heterotrophic condition. Hui Wang, et al. Biotechnol Biofuels. 2018;11:328. PMC6290495, F4
Candidate Homo sapiens genes, from OCR of the figure and alias matching: MCAT, CS, OGDH, LPA, PEPC, GAPDH

Caption: Regulatory model for the flow pathway of central carbon metabolism and a proposed scheme for lipid biosynthesis in T. minus. Transcriptomic genes and metabolites that exhibited increased abundances under heterotrophic condition are shown in red, those exhibit decreased abundances are shown in green, and those unchanged or undetected are in black (enzymes) or gray (metabolites) using both transcriptomics and Metabolomics profiles defined here
